One subsystem of Curated model of A. baumannii AYE (BioModels MODEL2406250007), a genome-scale metabolic model of Acinetobacter baumannii AYE: 1 reaction.

reaction | equation | compartment | EC | gene rule | PMID
Citrate reversible transport via symport | Citrate [extracellular space] + H+ [extracellular space] → Citrate [cytosol] + H+ [cytosol] | several | - | - | -

Subsystem: CIT transport